Glycerophospholipid metabolism in Desulfotalea psychrophila (strain LSv54 / DSM 12343)

Class: Membrane lipid metabolism

Member: Glycerol-3-phosphate dehydrogenase [NAD(P)+], gene gpsA (DP0651), UniProt Q6AQJ3, EC 1.1.1.94
  dihydroxyacetone phosphate + NADH + H(+) => sn-glycerol 3-phosphate + NAD(+) [RHEA:11092]
  dihydroxyacetone phosphate + NADPH + H(+) => sn-glycerol 3-phosphate + NADP(+) [RHEA:11096]
  Location: Cytoplasm
  Function: Catalyzes the reduction of the glycolytic intermediate dihydroxyacetone phosphate (DHAP) to sn-glycerol 3-phosphate (G3P), the key precursor for phospholipid synthesis.
  Evidence for the pathway: by sequence model
